# AZF1 regulon

Organism: Saccharomyces cerevisiae S288c
Source: YEASTRACT+
Targets: 394 genes: 113 with DNA binding evidence, 291 with expression evidence, 10 with both
Sign: positive means that the factor raises the gene's expression

Chip-on-chip (direct evidence; Harbison 2004, PMID 15343339). Strain S288c. Condition: YPD medium; mid-log phase. Genes bound (21):
HXT15, BSC1, YDR042C, YAP6, CAN1, NPR2, YHL041W, SGA1, YIR020C, RPA34, YLL020C, KNS1, IZH3, ERG6, YAP1, LYS9, RPS19A, CMR3, YAL037W, YBL029W, YAR009C

Chip-on-chip (direct evidence; Workman 2006, PMID 16709784). Strain S288c. Genes bound (2):
SED1, UTH1

ChIP (direct evidence; Shi 2013, PMID 23589851). Strain S288c. Condition: Reductive Building phase. Genes bound (1):
CLN3

Chip-on-chip (direct evidence; Lee 2002, PMID 12399584). Strain S288c. Condition: YPD medium; mid-log phase. Genes bound (41):
FEN2, BSC1, SOK1, YDR042C, MKC7, RPL27B, CAN1, NPR2, ERG26, YHL042W, YHL041W, YIL102C, YIR020C, RPA34, MPP10, URA6, CDC16, YLL066C, KNS1, IZH3, IDP2, UCC1, ERG6, CSM3, FET4,
PUS4, PYP1, LYS9, HXT11, RPS19A, RTG1, CRT10, SPS4, PDE2, SPC29, CMR3, YBL073W, PET9, SNR190, SNR37, SNR47

ChIP-exo (direct evidence; Rossi 2021, PMID 33692541). Strain BY4741. Condition: YPD medium, 25.C. Genes bound (69):
TEF2, ICS2, GLT1, UGA3, NTH1, YRB1, SOK1, TRP1, GAL3, SNQ2, GIC2, GNP1, SMT3, API2, SNA2, CAN1, NPR2, GLY1, IES6, ARB1, PHM8, YER158C, CCA1, RPH1, ZNF1,
PDR1, ERG4, BRP1, NSR1, YHL041W, TRM5, PCL5, IMA3, RGI2, VHR1, HXT9, CIS3, NCA3, RSM7, YJR115W, URA6, SKA1, YKR041W, UTH1, ESL2, PCK1, COX19, IZH3, UBR2, CCW12,
ECM38, EXG1, FKS1, AMD1, SRC1, MIN4, YAP1, AQR1, SSE1, CSR2, TEF1, SSA1, EFB1, PRE7, YBL029C-A, BAP2, TAT1, YDR524C-B, MIN9

Northern blot - wt vs TF mutant (indirect evidence; Newcomb 2002, PMID 11839825). Strain S288c. Condition: YPD medium; mid-log phase. Genes positively regulated (1):
CLN2

Northern blot - wt vs TF overexpression (indirect evidence; Newcomb 2002, PMID 11839825). Strain S288c. Condition: Cells were grown in YEP-ethanol at 30°C. Genes positively regulated (1):
CLN3

Microarray analysis - wt vs TF mutant (indirect evidence; Slattery 2006, PMID 16467472). Strain BY4741. Condition: Mid-log phase cells grown in YEP medium and synthetic (S) medium with glycerol-lactate at 2%. Genes positively regulated (3):
EPT1, DBP2, CSI2

Microarray analysis - wt vs TF mutant (indirect evidence; Slattery 2006, PMID 16467472). Strain BY4741. Condition: Mid-log phase cells grown in YEP medium and synthetic (S) medium with glucose at 2%. Genes positively regulated (1):
GTO3

Microarray analysis - WT vs TF Deletion (indirect evidence; Reimand 2010, PMID 20385592). Strain BY4741; S288C; R1158. Condition: Standard YPD conditions Dataset ewxtracted from The Longhorn Array Database (LAD). Transcription factor gene deletion. Genes negatively regulated (14):
PHO5, PHO89, UTR4, ZRT1, ECM29, MED6, VTH2, CBF1, RIX7, FKS3, FRE4, PHO11, SKT5, YFL013W-A

RT-PCR - wt vs TF mutant (indirect evidence; Chakrabortee 2016, PMID 27693355). Strain S288c. Condition: YPD. Genes positively regulated (2):
MDH2, MCH5

RT-PCR - wt vs. TF mutant (indirect evidence; Stewart 2021, PMID 34019539). Strain BY4741. Condition: YPD, 30.C. Genes positively regulated (1):
MDH2

Microarray analysis - WT vs TF Deletion (indirect evidence; Slattery 2006, PMID 16467472). Strain BY4741. Condition: Cells at mid-log phase with YP-glycerol-lactate medium (glycerol-lactate medium). Genes negatively regulated (51):
YBR090C, RAD16, YCR043C, YDL186W, UGA3, OCA6, HIM1, UTP4, YDR442W, YDR455C, SDD1, UTR4, URA3, YER135C, COS12, IMO32, DOG1, TOM71, OYE2, POR2, YIR042C, INO1, KDX1, YKL097C, YLR125W,
REC114, DDI2, YNL324W, AAH1, SNI445, BOP3, RRT8, SLG1, RSB1, CIM1, MDM32, UBC11, YOR365C, YOR366W, FDH1, YPL136W, MEI5, GPI2, RMI1, ARR3, CDC24, DFP2, YJL064W, YPL276W, LSR1,
SNR57

Microarray analysis - WT vs TF Deletion (indirect evidence; Slattery 2006, PMID 16467472). Strain BY4741. Condition: Cells at mid-log phase with YPD medium (glucose medium). Genes positively regulated (54):
VID24, RAD16, TKL2, YBR178W, ADY3, PRR2, BSC1, YDR008C, DIT1, YDR521W, GPP2, SAE2, YGL074C, PDC6, DOG1, YHR125W, ANS1, YIL163C, RNR3, YJL211C, SMT1, NCA3, YKL225W, YKL223W, URA1,
SYM1, CDA2, YLR334C, URA4, SPO20, STB2, YIM2, MRPS8, YMR317W, AQR1, YNR014W, RIB4, MDH2, TMC1, AZF1, DCS2, GAC1, YOR199W, YOR302W, CPA1, MCH5, YOR338W, YOR379C, ECM23, REC8,
OLI1, SIP4, YJL086C, RDN5-1

Microarray analysis - WT vs TF Deletion (indirect evidence; Slattery 2006, PMID 16467472). Strain BY4741. Condition: Cells at mid-log phase with YP-glycerol-lactate medium (glycerol-lactate medium). Genes positively regulated (89):
TOS1, DTR1, YBR277C, SUL1, YBR300C, HMLALPHA1, YCR022C, YDL218W, RBS1, SWI5, CRF1, GIC2, YDR445C, UTR2, SPO73, FCY22, GPP2, ADK2, YGL214W, SPO74, RCK1, ARI1, YGL118C, YGL102C, MST27,
PMA1, YGR018C, PDC6, YGR126W, YGR164W, TOS2, ANS1, YIL163C, AIM20, SIM1, RPL34B, CIS3, YKL118W, YKL070W, LPX2, PRY2, DAD2, YLR179C, SAM1, TOS4, YLR184W, YLR379W, YMR082C, FDO1, RGM1,
CLN1, GAS3, SCW10, GAS1, YMR324C, EGT2, TOS6, YNL170W, SUN4, NRM1, YOL166C, HPF1, AZF1, YOR199W, SRL1, YOR277C, RAX1, MCH5, SPS4, YOR387C, BBP1, SSE1, PMA2, ECM23, YPR078C,
BI4, OLI1, CYS3, SWC3, HTB2, ECM8, ECM33, SNR190, SNR36, SNR78, SCR1, RDN5-1, RDN18-1, RDN25-1

Microarray analysis - WT vs TF Deletion (indirect evidence; Slattery 2006, PMID 16467472). Strain BY4741. Condition: Cells at mid-log phase with YPD medium (glucose medium). Genes negatively regulated (50):
HMRA1, GIT1, YDL218W, RRI1, YCX1, ATG31, YDR215C, YEL073C, URA3, ERG28, RTR1, COS12, YGR126W, YGR273C, YHR217C, YIL168W, POT1, DFG10, PRM2, PAU15, YIR042C, YIR043C, YAK1, SRL3, YLR031W,
BNA5, RSO55, JIP3, YLR458W, YPK2, SPG4, ATG16, ERR3, SPO1, SWM2, ARE2, YOL162W, FRE7, YOL118C, RRT8, GAL4, USV1, GUP2, YPL062W, HPA2, YPR197C, YBL012C, LSR1, SNR65, SNR79

Microarray analysis - WT vs TF Deletion (indirect evidence; Reimand 2010, PMID 20385592). Strain BY4741; S288C; R1158. Condition: Standard YPD conditions Dataset ewxtracted from The Longhorn Array Database (LAD). Transcription factor gene deletion. Genes positively regulated (50):
OPY1, GPX2, YFH1, BMH2, RML2, ADD66, MRP8, VPH2, MLO50, SIC1, YLR101C, YLR269C, COQ11, YLR294C, ERO1, GTR1, YML089C, YMR027W, CCS1, ABF2, HFD1, MTF1, PRE5, RFA2, MRPS18,
TOS6, PCL1, PDR17, NNR1, RHO5, MIC27, SIS1, RCF2, ARC35, GRE2, YOL150C, AKR2, CDC21, LPX1, MUM3, YOR338W, SNX3, SCP1, PET20, POC4, SSE1, SKS1, SWI1, HAA1, SYN8

Systematic name: YOR113W
Product: Azf1p
